UMP biosynthesis via de novo pathway in Akkermansia muciniphila (strain ATCC BAA-835 / DSM 22959 / JCM 33894 / BCRC 81048 / CCUG 64013 / CIP 107961 / Muc)

Class: Pyrimidine metabolism

Sub-pathway: (S)-dihydroorotate from bicarbonate
Step 1 of 3: Carbamoyl phosphate synthase small chain, gene carA (Amuc_1250), UniProt B2URJ0, EC 6.3.5.5
  hydrogencarbonate + L-glutamine + 2 ATP + H2O = carbamoyl phosphate + L-glutamate + 2 ADP + phosphate + 2 H(+) [RHEA:18633]
  L-glutamine + H2O = L-glutamate + NH4(+) [RHEA:15889]
  Evidence for the pathway: by sequence model
Step 2 of 3: Aspartate carbamoyltransferase catalytic subunit, gene pyrB (Amuc_0112), UniProt B2ULR3, EC 2.1.3.2
  carbamoyl phosphate + L-aspartate = N-carbamoyl-L-aspartate + phosphate + H(+) [RHEA:20013]
  Evidence for the pathway: by sequence model

Sub-pathway: orotate from (S)-dihydroorotate (quinone route)
Step 1 of 1: Dihydroorotate dehydrogenase (quinone), gene pyrD (Amuc_0375), UniProt B2UNA2, EC 1.3.5.2
  (S)-dihydroorotate + a quinone = orotate + a quinol [RHEA:30187]
  Cofactors: FMN
  Location: Cell membrane; Peripheral membrane protein
  Function: Catalyzes the conversion of dihydroorotate to orotate with quinone as electron acceptor.
  Evidence for the pathway: by sequence model
